MNXR202073: lipid IVA palmitoyltransferase

Reaction: a 2-acyl-sn-glycero-3-phosphocholine (MNXM1108087) + a lipid IIB (MNXM1561216) = a 1,2-diacyl-sn-glycero-3-phosphocholine (MNXM1364390) + a lipid IIA (MNXM1561215)
Not balanced or not checked.
Compounds:
- a 2-acyl-sn-glycero-3-phosphocholine (MNXM1108087; chebi:57875), C9H19NO7P*, charge 0, SMILES [*]C(=O)O[C@H](CO)COP(=O)([O-])OCC[N+](C)(C)C
- a lipid IIB (MNXM1561216; chebi:193145), C30H44N3O27P2*5, charge -2, SMILES [*]C(=O)O[C@H]([*])CC(=O)N[C@H]1[C@@H](OP(=O)([O-])O[C@H]2OC[C@H]([NH3+])[C@H](O)[C@H]2O)O[C@H](CO[C@@H]2O[C@H](CO)[C@@H](OP(=O)([O-])[O-])[C@H](OC(=O)C[C@@H]([*])O)[C@H]2NC(=O)C[C@@H]([*])O)[C@@H](O)[C@@H]1OC(=O)C[C@@H]([*])O
- a 1,2-diacyl-sn-glycero-3-phosphocholine (MNXM1364390; chebi:57643), C10H18NO8P*2, charge 0, SMILES [*]C(=O)OC[C@H](COP(=O)([O-])OCC[N+](C)(C)C)OC([*])=O
- a lipid IIA (MNXM1561215; chebi:193144), C29H45N3O26P2*4, charge -2, SMILES [*][C@@H](O)CC(=O)N[C@H]1[C@H](OC[C@H]2O[C@H](OP(=O)([O-])O[C@H]3OC[C@H]([NH3+])[C@H](O)[C@H]3O)[C@H](NC(=O)C[C@@H]([*])O)[C@@H](OC(=O)C[C@@H]([*])O)[C@@H]2O)O[C@H](CO)[C@@H](OP(=O)([O-])[O-])[C@@H]1OC(=O)C[C@@H]([*])O
EC numbers: 2.3.1.251 (lipid IVA palmitoyltransferase)

The same reaction in each source database:
- Rhea 74283: a lipid IIA + a 1,2-diacyl-sn-glycero-3-phosphocholine = a lipid IIB + a 2-acyl-sn-glycero-3-phosphocholine
